Crnde (MGI:MGI:1918546)
Organism: Mus musculus
Type: Gene Ontology causal activity model

Annotated activities:
- Crnde acts causally upstream of or within positive regulation of gene expression [PMID 26034286]
- Crnde has no recorded molecular function [GO_REF:0000015]
Other statements:
- Crnde has no recorded location [GO_REF:0000015]